A tailoring enzyme of natural product biosynthesis.

Organism: Aspergillus flavus NRRL3357
Cluster: ustiloxin B (MIBiG BGC0000627)
Cofactors: Heme, Fe
Diverging sequences between UniProt ID 'B8NM64' and GenPept ID 'EED49415.1' due to erroneous gene model prediction of the latter.

Reaction 1: other. Oxidative coupling of a cysteine residue to the phenyl ring (C-S bond formation)
  CC[C@@]1(C)Oc2cc(ccc2O)[C@@H](O)[C@H](NC)C(=O)N[C@@H](C)C(=O)N[C@@H]1C(=O)NCC(=O)O => CC[C@@]1(C)Oc2cc(c(SC[C@H](N)C(=O)O)cc2O)[C@@H](O)[C@H](NC)C(=O)N[C@@H](C)C(=O)N[C@@H]1C(=O)NCC(=O)O (Oxidative coupling of a cysteine residue to the phenyl ring (C-S bond formation)) [intermediate]
  reaction SMARTS: [#8:1]=[#6:2]1-[#6@:22](-[#6@@:24](-[#6:26]2:[#6:32]:[#6:31]:[#6:29](-[#8:30]):[#6:28](-[#8:20]-[#6@@:16](-[#6:18]-[#6:19])(\[#6:17])-[#6@@:8](\[#6:9](=[#8:15])-[#7:10]-[#6:11]-[#6:12](=[#8:14])-[#8:13])-[#7:7]-[#6:6](=[#8:21])-[#6@:4](/[#6:5])-[#7:3]-1):[#6:27]:2)/[#8:25])/[#7:23]-[#6:33]>>[#8:1]=[#6:2]1-[#6@:22](-[#6@@:24](-[#6:26]2:[#6:32](-[#16]-[#6]-[#6@](/[#7])-[#6](=[#8])-[#8]):[#6:31]:[#6:29](-[#8:30]):[#6:28](-[#8:20]-[#6@@:16](-[#6:18]-[#6:19])(\[#6:17])-[#6@@:8](\[#6:9](=[#8:15])-[#7:10]-[#6:11]-[#6:12](=[#8:14])-[#8:13])-[#7:7]-[#6:6](=[#8:21])-[#6@:4](/[#6:5])-[#7:3]-1):[#6:27]:2)/[#8:25])/[#7:23]-[#6:33]
  evidence: Knock-out studies; doi:10.1002/anie.201602611

References: doi:10.1002/anie.201602611

The enzyme is UstC, Cytochrome P450 (MITE MITE0000288; uniprot B8NM64, genpept EED49415.1).